ansamitocinoside P3 (cpd45610) in ModelSEED biochemistry

formula C37H51ClN2O14, charge 0, mass 783.268; SMILES COc1cc2cc(c1Cl)N([C@H]1O[C@H](CO)[C@@H](O)[C@H](O)[C@H]1O)C(=O)C[C@H](OC(=O)C(C)C)[C@]1(C)O[C@H]1[C@H](C)[C@@H]1C[C@@](O)(NC(=O)O1)[C@H](OC)/C=C/C=C(\C)C2; InChIKey ULDWTSQHEYEWRZ-IBBBTBQKSA-N

MetaCyc CPD-25396

Formed in:
- UDP-glucose + N-Demethylansamitocin P-3 <=> UDP + H+ + ansamitocinoside P3 (rxn59922)
- Phosphate + 4''-carbamoyl-ansamitocinoside P3 => Carbamoylphosphate + ansamitocinoside P3 (rxn60693)